CI 949
Cavia, Comparative Toxicogenomics Database, MeSH C061320

Effects on cell and tissue processes:
- CI 949 results in decreased histamine secretion mediated by immunoglobulin, in Lung (PMID 1966908)
- [CI 949 results in decreased histamine secretion mediated by immunoglobulin] which results in decreased secretion of Leukotriene C4, in Lung (PMID 1966908)
- [CI 949 results in decreased histamine secretion mediated by immunoglobulin] which results in decreased secretion of Leukotriene D4, in Lung (PMID 1966908)
- [CI 949 results in decreased histamine secretion mediated by immunoglobulin] which results in decreased secretion of Thromboxane B2, in Lung (PMID 1966908)
